Inositol polyphosphate biosynthetic pathway
Inositol Pyrophosphates as Mammalian Cell Signals. Anutosh Chakraborty, et al. Sci Signal. ;4(188):re1-re1. PMC3667551, F1

Inositol polyphosphate biosynthetic pathway. IP3K or IPMK phosphorylates IP3 to generate IP4 [Ins(1,3,4,5)P4 or Ins(1,4,5,6)P4]. Further sequential phosphorylation of IP4 by IPMK and IP5K yields IP6 (, , , –, ). IP6Ks pyrophosphorylate the 5 position, generating 5-PP-IP4 from IP5, 5-PP-IP5 (5-IP7) from IP6, and 1-/3-,5-(PP)2-IP4 (1,5-IP8) from 1-/3-PP-IP5 (, , , ). 5-IP7 is the predominant inositol pyrophosphate in mammals. PP-IP5Ks, the human Vip1 isoforms, pyrophosphorylate the 1 or 3 position to yield 1-/3-PP-IP5 (depicted as 1-IP7 for simplicity) from IP6, or 1-/3-,5-(PP)2-IP4 (1,5-IP8) from 5-IP7, and physiologically, they are primarily involved in generating IP8. DIPPs dephosphorylate inositol pyrophosphates to IP6 or IP5 (, ).

Candidate Mus musculus genes, from OCR of the figure and alias matching: oh, Ipmk, Ik
